# docking protein 1
KEGG ortholog K14752
Symbol: DOK1

[Pathways]
  IgSF CAM signaling (map04517)

[Functional classification]
  KEGG Orthology (KO) > Brite Hierarchies > Protein families: signaling and cellular processes > Domain-containing proteins not elsewhere classified
  Domain-containing proteins not elsewhere classified > Phosphotyrosine binding (PTB) domain-containing proteins > IRS related family proteins

[Genes in model organisms]
  Homo sapiens (human): DOK1
  Mus musculus (house mouse): Dok1
  Rattus norvegicus (rat): Dok1
  Danio rerio (zebrafish): dok1b, dok1a

[References]
  Carpino N et al. p62(dok): a constitutively tyrosine-phosphorylated, GAP-associated protein in chronic myelogenous leukemia progenitor cells. Cell 88:197-204 (1997) PMID:9008160
  Sylla BS et al. The X-linked lymphoproliferative syndrome gene product SH2D1A associates with p62dok (Dok1) and activates NF-kappa B. Proc Natl Acad Sci U S A 97:7470-5 (2000) doi:10.1073/pnas.130193097
